Transcription factor: EBF1 (EBF transcription factor 1)
Organism: Homo sapiens
Source: CollecTRI
Content: signed transcription factor to target gene interactions collected from curated and text-mined resources

Activated targets (11):
- CD19 (CD19 molecule): ExTRI, GEREDB; PMID 10698309, 15544702
- CD79A (CD79a molecule): ExTRI, GEREDB; PMID 10698309, 12446773, 15361869, 15544702, 20385820, 7542362, 8491377, 8497258
- CEACAM1 (CEA cell adhesion molecule 1): ExTRI, GEREDB; PMID 17429843
- CEBPA (CCAAT enhancer binding protein alpha): ExTRI, NTNU curated, TFactS; PMID 17060461
- CHGA (chromogranin A): NTNU curated; PMID 15054865
- CXCL12 (C-X-C motif chemokine ligand 12): CytReg, GEREDB; PMID 17374609
- CXCL5 (C-X-C motif chemokine ligand 5): CytReg; PMID 17374609
- EBF1 (EBF transcription factor 1): ExTRI, NTNU curated; PMID 10553071, 17101802, 18466304
- POSTN (periostin): ExTRI, GEREDB; PMID 17374609
- PPARG (peroxisome proliferator activated receptor gamma): TFactS; PMID 17060461
- ST6GAL2 (ST6 beta-galactoside alpha-2,6-sialyltransferase 2): GEREDB; PMID 19768537

Repressed targets (3):
- PRDM1 (PR/SET domain 1): ExTRI, NTNU curated; PMID 22634309
- FOXO1 (forkhead box O1): ExTRI, NTNU curated; PMID 24068669
- GATA3 (GATA binding protein 3): ExTRI, NTNU curated; PMID 23684985

Targets with no sign in the literature, counted as activated by default (20):
- PREB (prolactin regulatory element binding): ExTRI; PMID 11994467, 15544702, 8491377
- PAX5 (paired box 5): ExTRI; PMID 10435576, 12477815, 16464566
- SLC2A4 (solute carrier family 2 member 4): ExTRI; PMID 11696544
- GFI1B (growth factor independent 1B transcriptional repressor): ExTRI; PMID 24068669
- EBF2 (EBF transcription factor 2): ExTRI; PMID 18466304
- CREBBP (CREB binding lysine acetyltransferase): ExTRI; PMID 12748286
- TNF (tumor necrosis factor): ExTRI; PMID 24163373
- IGLL1 (immunoglobulin lambda like polypeptide 1): ExTRI; PMID 12748286, 15737573, 17363301, 9252117
- TAC4 (tachykinin precursor 4): ExTRI; PMID 20965576
- PRKCQ (protein kinase C theta): ExTRI; PMID 24657615
- ACHE (acetylcholinesterase (Yt blood group)): ExTRI; PMID 12748286
- VPREB1 (V-set pre-B cell surrogate light chain 1): ExTRI; PMID 11994467, 9252117
- CD79B (CD79b molecule): ExTRI, GEREDB; PMID 9858563
- STMN2 (stathmin 2): ExTRI; PMID 15054865
- EN1 (engrailed homeobox 1): GEREDB; PMID 10477305, 20457148
- TET2 (tet methylcytosine dioxygenase 2): ExTRI; PMID 23863747
- ATF5 (activating transcription factor 5): ExTRI, TRRUST; PMID 20423929
- GFI1 (growth factor independent 1 transcriptional repressor): NTNU curated; PMID 24068669
- BCR (BCR activator of RhoGEF and GTPase): ExTRI; PMID 21735360
- BLK (BLK proto-oncogene, Src family tyrosine kinase): ExTRI; PMID 10553071, 14594818
